Reaction: Lumirhodopsin = Metarhodopsin
Not balanced or not checked.
Compounds:
- Lumirhodopsin (MNXM735306; biggM:lumirhodopsin)
- Metarhodopsin (MNXM735307; biggM:metarhodopsin)

The same reaction in each source database:
- BiGG: Metarhodopsin = Lumirhodopsin

Names: Lumirhodopsin isomerase (spontaneous)

Source identifiers: BiGG LUMIRHODOPSINI
MetaNetX MNXR145478
